Caption: Proposed metabolic pathway for 2-PE production within M. guilliermondii YLG18
Paper: The draft genome sequence of Meyerozyma guilliermondii strain YLG18, a yeast capable of producing and tolerating high concentration of 2-phenylethanol. Wei Yan, et al. 3 Biotech. 2019 Dec;9(12):441. PMC6841795, F3
Pathway figure: Proposed metabolic pathway for 2-PE production within M
